EC 3.2.2.1: purine nucleosidase (BRENDA) (part 1 of 5)
Reaction: a purine nucleoside + H2O = D-ribose + a purine base
Class: Hydrolases > Glycosylases > Hydrolysing N-glycosyl compounds
Synonyms: 6-oxopurine nucleosidase, IAG nucleoside hydrolase, IAG-NH, IAGNH, IG-NH, inosine-adenosine-guanosine nucleoside hydrolase, inosine-adenosine-guanosine-preferring nucleoside hydrolase, inosine-guanosine nucleoside hydrolase, inosine-guanosine-specific nucleoside hydrolase, inosine/adenosine/guanosinepreferring NH, IU-nucleoside hydrolase, IunH, N-ribosyl purine ribohydrolase, N-ribosyl-purine ribohydrolase, NSH3, nucleosidase, nucleosidase g, nucleoside hydrolase, PpNRH1, purine beta-ribosidase, purine hydrolase, purine NRH, Purine nucleosidase, purine nucleoside hydrolase, purine nucleoside N-ribohydrolase, purine ribonucleosidase, purine specific nucleoside hydrolase, purine-preferring nucleoside hydrolase, purine-specific hydrolase, purine-specific inoine-adenosine-guanosine nucleoside hydrolase, purine-specific inosine-adenosine-guanosine nucleoside hydrolase, purine-specific inosineadenosine-guanosine nucleoside hydrolase, purine-specific NH, purine-specific nucleoside hydrolase, purine-specific ribonucleoside hydrolase, ribonucleoside hydrolase, rih1, rih2, RihC, SsIAG-NH, SslAG-NH, SSO2243, URH1, URH2, ZmNRH3
BRENDA pathways: purine metabolism; pyrimidine metabolism
KEGG pathways: Biosynthesis of secondary metabolites; Nicotinate and nicotinamide metabolism; Purine metabolism; Pyrimidine metabolism
MetaCyc pathways: NAD salvage (plants); adenine and adenosine salvage II; adenosine nucleotides degradation I; adenosine nucleotides degradation III; guanine and guanosine salvage II; guanosine nucleotides degradation I; guanosine nucleotides degradation II; pyrimidine ribonucleosides salvage II; pyrimidine ribonucleosides salvage III

Protein:
- Leishmania mexicana, Vigna unguiculata, Glycine max, Crithidia fasciculata, Leishmania donovani, Leishmania tarentolae, Bradyrhizobium japonicum, Pisum sativum, Rhizobium leguminosarum, Neurospora crassa, Aspergillus niger, Bacillus cereus, Aspergillus foetidus, Lactobacillus delbrueckii, Trypanosoma cruzi, Treponema denticola, Treponema succinifaciens, Trypanosoma brucei, Aspergillus terricola, Caenorhabditis elegans, Campylobacter jejuni, Brucella anthropi, Aedes aegypti, Pectobacterium carotovorum, Escherichia coli, Trypanosoma vivax, Bos taurus, Homo sapiens, Plasmodium falciparum, Leishmania major, Giardia intestinalis, Saccharolobus solfataricus, Saccharolobus solfataricus P2, Trypanosoma brucei brucei, Lentilactobacillus buchneri [Koszalka 1979, Atkins 1989, Larsen 1987, Hassan 1986, Christensen 1983, Mattoo 1979, Kuwahara 1978, Agrawal 1975, Parkin 1991, Agrawal 1974, Mattoo 1974, Srivastava 1981, Nolan 1979, Reese 1968, Takagi 1956, Hassan 1979, Gutteridge 1981, Canale-Parola 1982, Parkin 1997, Abu-Shady 1994, Versees 2003, Ogawa 2001, Ribeiro 2003, Zaks 1997, Hunt 2005]
- further papers [Versees 2006, Evans 2008, Barlow 2007, Miller 2007, Sterk 2007, Porcelli 2009, Berg 2010, Vandemeulebroucke 2010, Porcelli 2012a, Chen 2013, Mitsukawa 2016]
- 2 distinct nucleosidases, one is active on nucleosides, the other on deoxynucleosides; Leishmania mexicana [Hassan 1985]
- M1; Spirochaeta aurantia, Spirochaeta aurantia M1 [Canale-Parola 1982]
- brucei; Trypanosoma brucei [Parkin 1996, Furneaux 1999]
- ecotype Columbia; Arabidopsis thaliana [Jung 2011]
- ecotype Columbia-0; Arabidopsis thaliana [Riegler 2011]
- isoform IAG-NH; Trypanosoma vivax [Goeminne 2008a]
- isoforms rih1, rih2; Corynebacterium ammoniagenes [Kim 2006]
- salivary gland; no activity in Anopheles gambiae, no activity in Culex quinquefasciatus, no activity in Lutzomyia longipalpis [Ribeiro 2003]
- serovar typhimurium; Salmonella enterica [Hansen 2005]
- ssp. amazonensis; ssp. mexicana; Leishmania mexicana [Hassan 1986]
- ssp. ingenoplastis; ssp. muscarum; Herpetomonas muscarum [Hassan 1986]
- subsp. brucei; Trypanosoma brucei, Trypanosoma brucei TREU927 [Giannese 2013]
- iunH (A7UHH1) (subspecies Bacillus thuringiensis kurstaki); Bacillus thuringiensis [Liang 2008]
- iunH-2 (Q97WH6); Saccharolobus solfataricus, Saccharolobus solfataricus P2 [Minici 2012, Porcelli 2012b]
- NRH1 (A9TXA6); Physcomitrium patens, Physcomitrium patens Gransden 2004 [Kopecna 2013]
- NRH3 (B6T563); Zea mays [Kopecna 2013]
- Q9GPQ4; Trypanosoma vivax [Versees 2001, Versees 2009, Goeminne 2008b, Berg 2009, Vandemeulebroucke 2008, Chen 2015]
- Tb03.27C5.420;Tb927.3.2960 (Q57ZL6); Trypanosoma brucei, Trypanosoma brucei 927/4 GUTat10.1 [Ha 2015]
- Y43F8C.13 (Q9XWN7); Caenorhabditis elegans [Singh 2017]

Reaction and mechanism:
- a purine nucleoside + H2O = D-ribose + a purine base (main features of transition state are activation of the heterocyclic base by protonation of/or hydrogen bonding to O2, an extensively broken C-N-glycosysic bond, formation of an oxocarbenium ion in the ribose ring, C3-exo ribose ring conformation, and almost no bond formation to the attacking nucleophile); Escherichia coli [Hunt 2005]
- a purine nucleoside + H2O = D-ribose + a purine base (mechanism couples loop closure to the positioning of active site residues. Relationship between the dimeric form of the enzyme and its catalytic activity); Trypanosoma vivax [Versees 2006]
- a purine nucleoside + H2O = D-ribose + a purine base (ordered bi-bi kinetic mechanism and high forward commitment with inosine as substrate. The dominant energetic contribution towards catalysis comes from ribosyl and water activation, leaving group activation also makes a considerable contribution. The leaving group is unlikely to be protonated prior to N-glycosidic bond cleavage and active site binding interactions to the purine leaving group are required for efficient ribosyl and/or water activation); Trypanosoma vivax [Barlow 2007]

Natural substrates and products:
- enzyme of purine catabolism; Pisum sativum, Glycine max, Leishmania mexicana [Christensen 1983, Hassan 1985]
- enzyme of purine-metabolism; Crithidia fasciculata, Leishmania donovani, Leishmania tarentolae, Leishmania mexicana, Herpetomonas muscarum, Trypanosoma cruzi [Hassan 1986, Gutteridge 1981]
- purine metabolizing enzyme; Crithidia fasciculata [Nolan 1979]
- guanosine + H2O -> D-ribose + guanine; Trypanosoma brucei brucei [Vandemeulebroucke 2010]
- inosine + H2O -> D-ribose + hypoxanthine; Trypanosoma brucei brucei [Vandemeulebroucke 2010]

Substrates and products:
- IAG-NH does not recognize as substrate nucleosides 5'-phosphates, NAD+ and NADP+; Saccharolobus solfataricus, Saccharolobus solfataricus P2 [Porcelli 2009]
- IunH can hydrolyse inosine, adenosine and guanosine with the activity order: inosine Bacillus thuringiensis [Liang 2008]
- cytidine, uridine, and 4-nitrophenyl-riboside are poor substrates; Trypanosoma brucei, Trypanosoma brucei TREU927 [Giannese 2013]
- hydrolase activity could not be detected when uridine or cytidine is used as a substrate; Bacillus thuringiensis [Liang 2008]
- inosine-guanosine nucleoside hydrolase does not use adenosine as substrate; Trypanosoma brucei brucei [Berg 2010]
- isoform rih1 shows pyrimidine-specific ribonuclease activity. Activity of isoform rih2 in decreasing order: inosine, adenine, uridine, guanosine, xanthosine, cytidine; Corynebacterium ammoniagenes [Kim 2006]
- no hydrolysis of the pyrimidines uridine and cytidine; Aedes aegypti [Ribeiro 2003]
- poor activity with adenosine, uridine, and guanosine, no activity with cytokinin riboside, cytidine, and trans-zeatin riboside. Substrate docking into the active site, overview; Physcomitrium patens, Physcomitrium patens Gransden 2004 [Kopecna 2013]
- poor activity with adenosine, uridine, guanosine, trans-zeatin riboside, and cytokinin riboside, almost no activity with cytidine. Substrate docking into the active site, overview; Zea mays [Kopecna 2013]
- the enzyme catalyzes the irreversible hydrolysis of the N-glycosidic bond of beta-ribonucleosides forming ribose and purine base, substrate specificity and involved residues, overview; Saccharolobus solfataricus [Porcelli 2012b]
- the enzyme prefers ribonucleosides and 2'-O-methylribonucleosides as its hydrolytic substrates, but reacts weakly with 2'-deoxyribonucleosides; Lentilactobacillus buchneri [Mitsukawa 2016]
- 2'-deoxyadenosine + H2O -> D-ribose + ?; Trypanosoma brucei [Parkin 1996]
- 2'-O-methyladenosine + H2O -> 2-O-methylribose + adenine; Lentilactobacillus buchneri [Mitsukawa 2016]
- 2'-O-methylcytidine + H2O -> 2-O-methylribose + cytosine; Lentilactobacillus buchneri [Mitsukawa 2016]
- 2'-O-methylguanosine + H2O -> 2-O-methylribose + guanidine; Lentilactobacillus buchneri [Mitsukawa 2016]
- 2'-O-methylinosine + H2O -> 2-O-methylribose + hypoxanthine; Lentilactobacillus buchneri [Mitsukawa 2016]
- 2'-O-methyluridine + H2O -> 2-O-methylribose + uracil; Lentilactobacillus buchneri [Mitsukawa 2016]
- 2,6-diamino-9-beta-D-ribofuranosylpurine + H2O => 2,6-diaminopurine + D-ribose (76% of the activity with inosine); Lactobacillus delbrueckii [Takagi 1956]
- 2,8-diamino-9-beta-D-ribofuranosyladenine + H2O => 2,8-diaminoadenine + D-ribose (38% of the activity with inosine); Lactobacillus delbrueckii [Takagi 1956]
- 2-aminopurine riboside + H2O -> 2-aminopurine + D-ribose; Trypanosoma vivax, Trypanosoma brucei brucei [Vandemeulebroucke 2008, Vandemeulebroucke 2010]
- 2-hydroxy-9-beta-D-ribofuranosyladenine + H2O => 2-hydroxyadenine + D-ribose (10% of the activity with inosine); Lactobacillus delbrueckii [Takagi 1956]
- 3'-AMP + H2O -> adenine + D-ribose 3-phosphate (0.67% of the activity with adenosine); Brucella anthropi [Ogawa 2001]
- 3'-deoxyadenosine + H2O -> D-ribose + ?; Trypanosoma brucei [Parkin 1996]
- 3-deazaadenosine + H2O -> D-ribose + 3-deazaadenine; Trypanosoma brucei brucei [Vandemeulebroucke 2010]
- 4-nitrophenyl beta-D-ribofuranoside + H2O -> 4-nitrophenol + beta-D-ribofuranose; Trypanosoma brucei brucei [Vandemeulebroucke 2010]
- 4-nitrophenyl beta-D-ribofuranoside + H2O -> 4-nitrophenol + D-ribose; Trypanosoma vivax [Goeminne 2008a, Goeminne 2008b]
- 4-nitrophenylriboside + H2O -> 4-nitrophenol + D-ribose; Trypanosoma vivax [Barlow 2007]
- 4-nitrophenylriboside + H2O -> D-ribose + 4-nitrophenol; Caenorhabditis elegans [Singh 2017]
- 5'-AMP + H2O -> adenine + D-ribose 5-phosphate; Aspergillus niger [Kuwahara 1978]
- 5'-deoxyadenosine + H2O -> 5-deoxy-D-ribose + adenine; Trypanosoma brucei brucei [Vandemeulebroucke 2010]
- 5'-deoxyadenosine + H2O -> D-ribose + ?; Trypanosoma brucei [Parkin 1996]
- 5'-GMP + H2O -> guanine + D-ribose 5-phosphate; Aspergillus niger, Neurospora crassa [Kuwahara 1978, Mattoo 1974]
- 5'-IMP + H2O -> hypoxanthine + D-ribose 5-phosphate; Aspergillus niger [Kuwahara 1978]
- 5,6-dimethyl-1-beta-D-ribofuranosylbenzimidazole + H2O => 5,6-dimethylbenzimidazole + D-ribose (200% of the activity with inosine); Lactobacillus delbrueckii [Takagi 1956]
- 5-methyluridine + H2O -> 5-methyluracil + D-ribose; Crithidia fasciculata, Trypanosoma brucei [Parkin 1991, Parkin 1996]
- 6-dimethylamino-9-beta-D-ribofuranosylbenzimidazole + H2O => 6-dimethylaminobenzimidazole + D-ribose (30% of the activity with inosine); Lactobacillus delbrueckii [Takagi 1956]
- 6-mercaptopurine ribonucleoside + H2O -> 6-mercaptopurine + ribose; Leishmania mexicana [Koszalka 1979]
- 7-methyl guanosine + H2O -> D-ribose + 7-methyl guanine; Trypanosoma vivax [Versees 2006, Vandemeulebroucke 2008]
- 7-methylguanosine + H2O -> ?; Trypanosoma brucei brucei [Vandemeulebroucke 2010]
- 7-methylguanosine + H2O -> D-ribose + 7-methylguanine; Caenorhabditis elegans [Singh 2017]
- 9-beta-D-ribofuranosylpurine + H2O => purine + D-ribose (47% of the activity with inosine); Lactobacillus delbrueckii [Takagi 1956]
- adenosine + H2O -> adenine + D-ribose; Caenorhabditis elegans, Campylobacter jejuni, Brucella anthropi, Trypanosoma vivax, Pectobacterium carotovorum, Salmonella enterica, Corynebacterium ammoniagenes, Trypanosoma brucei, Trypanosoma brucei TREU927 [Versees 2003, Ogawa 2001, Versees 2001, Zaks 1997, Hansen 2005, Kim 2006, Giannese 2013]
- adenosine + H2O -> adenine + D-ribose (preferred substrate); Trypanosoma vivax [Goeminne 2008b]
- adenosine + H2O -> D-ribose + adenine; Aspergillus niger, Crithidia fasciculata, Trypanosoma brucei, Treponema denticola, Aspergillus terricola, Trypanosoma vivax, Bacillus thuringiensis, Trypanosoma brucei brucei, Arabidopsis thaliana, Caenorhabditis elegans [Kuwahara 1978, Parkin 1991, Parkin 1996, Hassan 1979, Canale-Parola 1982, Abu-Shady 1994, Versees 2006, Versees 2009, Vandemeulebroucke 2008, Liang 2008, Berg 2010, Vandemeulebroucke 2010, Riegler 2011, Jung 2011, Singh 2017]
- adenosine + H2O -> D-ribose + adenine (15% of the activity with inosine); Aspergillus foetidus [Reese 1968]
- adenosine + H2O -> D-ribose + adenine (3.6% of the activity with xanthosine); Vigna unguiculata [Atkins 1989]
- adenosine + H2O -> D-ribose + adenine (IAG-NH shows higher affinity for adenosine with respect to inosine and guanosine, but the catalytic efficiency of these substrates is comparable); Saccharolobus solfataricus [Porcelli 2009]
- adenosine + H2O -> D-ribose + adenine (best substrate); Giardia intestinalis [Sterk 2007]
- adenosine + H2O -> D-ribose + adenine (no activity); Leishmania mexicana [Koszalka 1979]
- adenosine + H2O -> D-ribose + adenine (substrate for inosine-adenosine-guanosine nucleoside hydrolase); Trypanosoma brucei brucei [Berg 2010]
- adenosine + H2O => D-ribose + adenine (103% of the activity with inosine); Lactobacillus delbrueckii [Takagi 1956]
- adenosine 5'-phosphate + H2O -> ? (31% of the activity with inosine); Aspergillus foetidus [Reese 1968]
- cytidine + H2O -> cytosine + D-ribose; Caenorhabditis elegans, Campylobacter jejuni, Trypanosoma vivax [Versees 2003, Versees 2001, Versees 2006]
- cytidine + H2O -> cytosine + D-ribose (about 20% of the rate with adenosine); Giardia intestinalis [Sterk 2007]
- cytidine + H2O -> D-ribose + cytosine; Vigna unguiculata, Salmonella enterica, Trypanosoma brucei brucei [Atkins 1989, Hansen 2005, Vandemeulebroucke 2010]
- cytidine + H2O -> D-ribose + cytosine (isoform rih1); Corynebacterium ammoniagenes [Kim 2006]
- cytidine + H2O <=> cytosine + D-ribose; Trypanosoma brucei [Parkin 1996]
- cytidine + H2O => D-ribose + cytosine (54% of the activity with inosine); Lactobacillus delbrueckii [Takagi 1956]
- cytosine + D-ribose <=> cytidine + H2O; Crithidia fasciculata [Parkin 1991]
- deamino-NAD+ + H2O -> ?; Aspergillus niger [Kuwahara 1978]
- ethenoadenosine + H2O -> D-ribose + ethenoadenine; Trypanosoma brucei brucei [Vandemeulebroucke 2010]
- guanosine + H2O -> D-ribose + guanine; Leishmania mexicana, Aspergillus niger, Crithidia fasciculata, Trypanosoma brucei, Trypanosoma cruzi, Treponema succinifaciens, Aspergillus terricola, Aedes aegypti, Salmonella enterica, Trypanosoma vivax, Corynebacterium ammoniagenes, Bacillus thuringiensis, Trypanosoma brucei brucei, Lentilactobacillus buchneri, Caenorhabditis elegans [Koszalka 1979, Kuwahara 1978, Parkin 1991, Parkin 1996, Hassan 1979, Gutteridge 1981, Canale-Parola 1982, Abu-Shady 1994, Ribeiro 2003, Hansen 2005, Versees 2006, Kim 2006, Vandemeulebroucke 2008, Liang 2008, Berg 2010, Mitsukawa 2016, Singh 2017]
- guanosine + H2O -> D-ribose + guanine (1.4% of the activity with xanthosine); Vigna unguiculata [Atkins 1989]
- guanosine + H2O -> D-ribose + guanine (33% of the activity with inosine); Aspergillus foetidus [Reese 1968]
- guanosine + H2O -> D-ribose + guanine (about 80% of the rate with adenosine); Giardia intestinalis [Sterk 2007]
- guanosine + H2O -> D-ribose + guanine (highest activity); Saccharolobus solfataricus, Saccharolobus solfataricus P2 [Porcelli 2009]
- guanosine + H2O -> D-ribose + guanine (preferred substrate); Trypanosoma brucei brucei, Arabidopsis thaliana [Vandemeulebroucke 2010, Riegler 2011]
- guanosine + H2O -> guanine + D-ribose; Caenorhabditis elegans, Campylobacter jejuni, Trypanosoma vivax, Trypanosoma brucei, Trypanosoma brucei TREU927 [Versees 2003, Versees 2001, Giannese 2013]
- guanosine + H2O -> guanine + D-ribose (29.5% of the activity with adenosine); Brucella anthropi [Ogawa 2001]
- guanosine + H2O -> guanine + D-ribose (preferred substrate); Trypanosoma vivax [Goeminne 2008b]
- guanosine + H2O => D-ribose + guanine (90% of the activity with inosine); Lactobacillus delbrueckii [Takagi 1956]
- imidazoleacetic acid riboside + H2O => imidazoleacetate + D-ribose (5% of the activity with inosine); Lactobacillus delbrueckii [Takagi 1956]
- inosine + H2O -> D-ribose + hypoxanthine; Saccharolobus solfataricus, Trypanosoma vivax, Bacillus thuringiensis, Trypanosoma brucei brucei, Arabidopsis thaliana, Caenorhabditis elegans [Porcelli 2009, Vandemeulebroucke 2008, Liang 2008, Berg 2010, Jung 2011, Singh 2017]
- inosine + H2O -> D-ribose + hypoxanthine (87% of the activity with xanthosine); Physcomitrium patens, Physcomitrium patens Gransden 2004 [Kopecna 2013]
- inosine + H2O -> D-ribose + hypoxanthine (best substrate); Zea mays [Kopecna 2013]
- inosine + H2O -> D-ribose + hypoxanthine (preferred substrate); Trypanosoma brucei brucei, Arabidopsis thaliana [Vandemeulebroucke 2010, Riegler 2011]
- inosine + H2O -> hypoxanthine + D-ribose; Leishmania mexicana, Glycine max, Neurospora crassa, Aspergillus niger, Aspergillus foetidus, Trypanosoma cruzi, Treponema denticola, Spirochaeta aurantia, Treponema succinifaciens, Spirochaeta aurantia M1, Trypanosoma brucei, Aspergillus terricola, Caenorhabditis elegans, Campylobacter jejuni, Aedes aegypti, Trypanosoma vivax, Salmonella enterica, Corynebacterium ammoniagenes, Saccharolobus solfataricus, Saccharolobus solfataricus P2, Trypanosoma brucei TREU927 [Koszalka 1979, Larsen 1987, Christensen 1983, Mattoo 1979, Kuwahara 1978, Reese 1968, Hassan 1979, Gutteridge 1981, Canale-Parola 1982, Parkin 1997, Abu-Shady 1994, Versees 2003, Ribeiro 2003, Versees 2001, Hansen 2005, Kim 2006, Berg 2009, Minici 2012, Giannese 2013]
- inosine + H2O -> hypoxanthine + D-ribose (25% of the activity with xanthosine); Vigna unguiculata [Atkins 1989]
- inosine + H2O -> hypoxanthine + D-ribose (78.9% of the activity with adenosine); Brucella anthropi [Ogawa 2001]
- inosine + H2O -> hypoxanthine + D-ribose (kinetic mechanism is rapid equilibrium with random product release); Crithidia fasciculata, Trypanosoma brucei [Parkin 1991, Parkin 1996]
- inosine + H2O -> hypoxanthine + D-ribose (preferred substrate); Trypanosoma vivax [Goeminne 2008b]
- inosine + H2O -> hypoxanthine + D-ribose (rate of hydrolysis similar to adenosine); Giardia intestinalis [Sterk 2007]
- inosine + H2O => hypoxanthine + D-ribose; Lactobacillus delbrueckii [Takagi 1956]
- NAD+ + H2O -> adenine + ?; Aspergillus niger [Kuwahara 1978]
- nicotinamide riboside + H2O => nicotinamide + D-ribose (150% of the activity with inosine); Lactobacillus delbrueckii [Takagi 1956]
- p-nitrophenylriboside + H2O -> 4-nitrophenol + D-ribose; Trypanosoma brucei [Parkin 1996]
- p-nitrophenylriboside + H2O -> p-nitrophenol + D-ribose; Trypanosoma vivax [Versees 2001]
- purine ribonucleoside + H2O -> purine + D-ribose; Leishmania mexicana, Crithidia fasciculata, Trypanosoma vivax [Koszalka 1979, Parkin 1991, Versees 2006]
- purine riboside + H2O -> purine + D-ribose; Crithidia fasciculata, Trypanosoma brucei, Trypanosoma brucei brucei [Parkin 1991, Parkin 1996, Vandemeulebroucke 2010]
- thymidine + H2O -> D-ribose + thymine; Vigna unguiculata [Atkins 1989]
- uridine + H2O -> D-ribose + uracil; Vigna unguiculata, Crithidia fasciculata, Trypanosoma brucei, Salmonella enterica, Trypanosoma brucei brucei [Atkins 1989, Parkin 1991, Parkin 1996, Hansen 2005, Vandemeulebroucke 2010]
- uridine + H2O -> D-ribose + uracil (about 15% of the rate with adenosine); Giardia intestinalis [Sterk 2007]
- uridine + H2O -> D-ribose + uracil (isoform rih1); Corynebacterium ammoniagenes [Kim 2006]
- uridine + H2O -> D-ribose + uracil (substrate for isoform URH1, but nor URH2); Arabidopsis thaliana [Riegler 2011]
- uridine + H2O -> uracil + D-ribose; Caenorhabditis elegans, Campylobacter jejuni, Trypanosoma vivax, Pectobacterium carotovorum [Versees 2003, Versees 2001, Zaks 1997]
- uridine + H2O => D-ribose + uracil; Lactobacillus delbrueckii [Takagi 1956]
- xanthosine + H2O -> D-ribose + xanthine; Vigna unguiculata, Trypanosoma brucei brucei, Arabidopsis thaliana [Atkins 1989, Vandemeulebroucke 2010, Riegler 2011]
- xanthosine + H2O -> D-ribose + xanthine (70% of the activity with inosine); Zea mays [Kopecna 2013]
- xanthosine + H2O -> D-ribose + xanthine (best substrate); Physcomitrium patens, Physcomitrium patens Gransden 2004 [Kopecna 2013]
- xanthosine + H2O -> D-ribose + xanthine (no activity); Leishmania mexicana, Aspergillus foetidus [Koszalka 1979, Reese 1968]
- xanthosine + H2O -> xanthine + D-ribose; Caenorhabditis elegans, Campylobacter jejuni, Salmonella enterica [Versees 2003, Hansen 2005]
- xanthosine + H2O -> xanthine + D-ribose (63.5% of the activity with adenosine); Brucella anthropi [Ogawa 2001]

References:
[Koszalka 1979] Koszalka, G.W.; Krenitsky, T.A. Nucleosidases from Leishmania donovani. Pyrimidine ribonucleosidase, purine ribonucleosidase, and a novel purine 2-deoxyribonucleosidase (1979), J. Biol. Chem., 254, 8185-8193.
[Atkins 1989] Atkins, C.A.; Shelp, B.J.; Storer, P.J. Purification and properties of purine nucleosidase from N2-fixing nodules of cowpea (Vigna unguiculata) (1989), J. Plant Physiol., 134, 447-452.
[Larsen 1987] Larsen, K.; Jochimsen, B.U. Appearance of purine-catabolizing enzymes in fix+ and fix- root nodules on soybean and effect of oxygen on the expression of the enzymes in callus tissue (1987), Plant Physiol., 85, 452-456.
[Hassan 1986] Hassan, H.F.; Coombs, G.H. A comparative study of the purine- and pyrimidine-metabolising enzymes of a range of trypanosomatids (1986), Comp. Biochem. Physiol. B, 84, 217-223.
[Christensen 1983] Christensen, T.M.I.E.; Jochimsen, B.U. Enzymes of ureide synthesis in pea and soybean (1983), Plant Physiol., 72, 56-59.
[Hassan 1985] Hassan, H.F.; Coombs, G.H. Leishmania mexicana: purine-metabolizing enzymes of amastigotes and promastigotes (1985), Exp. Parasitol., 59, 139-150.
[Mattoo 1979] Mattoo, A.K.; Dandekar, A.M.; Trivedi, J.P.; Majmudar, G.H.; Patel, D.M. Regulation of Neurospora crassa nucleosidases by some environmental factors (1979), Z. Allg. Mikrobiol., 19, 253-260.
[Kuwahara 1978] Kuwahara, M.; Fujii, T. Purification and some properties of NAD-degrading purine nucleosidase from Aspergillus niger (1978), Can. J. Biochem., 56, 345-348.
[Agrawal 1975] Agrawal, P.K.; Narayan, R.; Gollakota, K.G. The influence of growth and sporulation temperature on heat resistance of a bacterial nucleosidase (1975), Biochem. Biophys. Res. Commun., 63, 562-570.
[Parkin 1991] Parkin, D.W.; Horenstein, B.A.; Abdulah, D.R.; Estupinan, B.; Schramm, V.L. Nucleoside hydrolase from Crithidia fasciculata. Metabolic role, purification, specificity, and kinetic mechanism (1991), J. Biol. Chem., 266, 20658-20665.
[Parkin 1996] Parkin, D.W. Purine-specific nucleoside N-ribohydrolase from Trypanosoma brucei brucei (1996), J. Biol. Chem., 271, 21713-21719.
[Agrawal 1974] Agrawal, P.K.; Narayan, R.; Gollakota, K.G. Study of heat resistance in a bacterial nucleosidase (1974), Biochem. Biophys. Res. Commun., 60, 111-117.
[Mattoo 1974] Mattoo, A.K.; Shah, Z.M. Nucleotide degrading enzymes in Neurospora crassa (1974), Z. Allg. Mikrobiol., 14, 581-591.
[Srivastava 1981] Srivastava, O.P.; Fitz-James, P.C. Alteration by heat activation of enzymes localized in spore coats of Bacillus cereus (1981), Can. J. Microbiol., 27, 408-416.
[Nolan 1979] Nolan, L.L.; Kidder, G.W. Caffeine: its action on purine metabolizing enzymes (1979), Biochem. Biophys. Res. Commun., 91, 253-262.
[Reese 1968] Reese, E.T.; Maguire, A.H. Purine ribonucleosidase g from Aspergillus foetidus (1968), J. Bacteriol., 96, 1696-1699.
[Takagi 1956] Takagi, Y.; Horecker, B.L. Purification and properties of a bacterial riboside riboside hydrolase (1956), J. Biol. Chem., 225, 77-86.
[Hassan 1979] Hassan, M.M.; El-Zainy, T.A.; Alla, A.M. Studies of some of the properties of purine nucleoside hydrolase from Aspergillus niger (1979), Egypt. J. Chem., 22, 189-196.
[Gutteridge 1981] Gutteridge, W.E.; Davies, M.J. Enzymes of purine salvage in Trypanosoma cruzi (1981), FEBS Lett., 127, 211-214.
[Canale-Parola 1982] Canale-Parola, E.; Kidder, G.W. Enzymatic activities for interconversion of purines in spirochetes (1982), J. Bacteriol., 152, 1105-1110.
[Furneaux 1999] Furneaux, R.H.; Schramm, V.L.; Tyler, P.C. Transition state analogue inhibitors of protozoan nucleoside hydrolases (1999), Bioorg. Med. Chem., 7, 2599-2606.
[Parkin 1997] Parkin, D.W.; Limberg, G.; Tyler, P.C.; Furneaux, R.H.; Chen, X.Y.; Schramm, V.L. Isozyme-specific transition state inhibitors for the trypanosomal nucleoside hydrolases (1997), Biochemistry, 36, 3528-3534.
[Abu-Shady 1994] Abu-Shady, M.R.; Elshafei, A.M.; El-Beih, F.M.; Mohamed, L.A. Hydrolytic cleavage of purine ribunucleosides by extracts of Aspergillus terricola (1994), Acta Microbiol. Pol., 43, 297-304.
[Versees 2003] Versees, W.; van Holsbeke, E.; de Vos, S.; Decanniere, K.; Zegers, I.; Steyaert, J. Cloning, preliminary characterization and crystallization of nucleoside hydrolases from Caenorhabditis elegans and Campylobacter jejuni (2003), Acta Crystallogr. Sect. D, D59, 1087-1089.
[Ogawa 2001] Ogawa, J.; Takeda, S.; Xie, S.X.; Hatanaka, H.; Ashikari, T.; Amachi, T.; Shimizu, S. Purification, characterization, and gene cloning of purine nucleosidase from Ochrobactrum anthropi (2001), Appl. Environ. Microbiol., 67, 1783-1787.
[Ribeiro 2003] Ribeiro, J.M.; Valenzuela, J.G. The salivary purine nucleosidase of the mosquito, Aedes aegypti (2003), Insect Biochem. Mol. Biol., 33, 13-22.
[Versees 2001] Versees, W.; Decanniere, K.; Pelle, R.; Depoorter, J.; Brosens, E.; Parkin, D.W.; Steyaert, J. Structure and function of a novel purine specific nucleoside hydrolase from Trypanosoma vivax (2001), J. Mol. Biol., 307, 1363-1379.
[Zaks 1997] Zaks, A.; Dodds, D.R. Application of biocatalysts and biotransformation to the synthesis of pharmaceuticals (1997), Drug Discov. Today, 2, 513-531.
[Hansen 2005] Hansen, M.R.; Dandanell, G. Purification and characterization of RihC, a xanthosine-inosine-uridine-adenosine-preferring hydrolase from Salmonella enterica serovar Typhimurium (2005), Biochim. Biophys. Acta, 1723, 55-62.
[Hunt 2005] Hunt, C.; Gillani, N.; Farone, A.; Rezaei, M.; Kline, P.C. Kinetic isotope effects of nucleoside hydrolase from Escherichia coli (2005), Biochim. Biophys. Acta, 1751, 140-149.
[Versees 2006] Versees, W.; Barlow, J.; Steyaert, J. Transition-state complex of the purine-specific nucleoside hydrolase of T. vivax: enzyme conformational changes and implications for catalysis (2006), J. Mol. Biol., 359, 331-346.
[Kim 2006] Kim, H.S.; Lee, J.H.; Lee, W.S.; Bang, W.G. Genes encoding ribonucleoside hydrolase 1 and 2 from Corynebacterium ammoniagenes (2006), Microbiology, 152, 1169-1177.
[Evans 2008] Evans, G.B.; Furneaux, R.H.; Greatrex, B.; Murkin, A.S.; Schramm, V.L.; Tyler, P.C. Azetidine based transition state analogue inhibitors of N-ribosyl hydrolases and phosphorylases (2008), J. Med. Chem., 51, 948-956.
[Barlow 2007] Barlow, J.N.; Steyaert, J. Examination of the mechanism and energetic contribution of leaving group activation in the purine-specific nucleoside hydrolase from Trypanosoma vivax (2007), Biochim. Biophys. Acta, 1774, 1451-1461.
[Goeminne 2008a] Goeminne, A.; McNaughton, M.; Bal, G.; Surpateanu, G.; Van Der Veken, P.; De Prol, S.; Versees, W.; Steyaert, J.; Haemers, A.; Augustyns, K. Synthesis and biochemical evaluation of guanidino-alkyl-ribitol derivatives as nucleoside hydrolase inhibitors (2008), Eur. J. Med. Chem., 43, 315-326.
[Miller 2007] Miller, T.K.; Patel, C.; Selitrennikoff, C.P. Construction of a Saccharomyces cerevisiae strain expressing the Leishmania major nucleoside hydrolase gene (2007), Int. J. Antimicrob. Agents, 29, 103-107.
[Sterk 2007] Sterk, M.; Mueller, J.; Hemphill, A.; Mueller, N. Characterization of a Giardia lamblia WB C6 clone resistant to the isoflavone formononetin (2007), Microbiology, 153, 4150-4158.
[Porcelli 2009] Porcelli, M.; Peluso, I.; Marabotti, A.; Facchiano, A.; Cacciapuoti, G. Biochemical characterization and homology modeling of a purine-specific ribonucleoside hydrolase from the archaeon Sulfolobus solfataricus: insights into mechanisms of protein stabilization (2009), Arch. Biochem. Biophys., 483, 55-65.
[Versees 2009] Versees, W.; Goeminne, A.; Berg, M.; Vandemeulebroucke, A.; Haemers, A.; Augustyns, K.; Steyaert, J. Crystal structures of T. vivax nucleoside hydrolase in complex with new potent and specific inhibitors (2009), Biochim. Biophys. Acta, 1794, 953-960.
[Goeminne 2008b] Goeminne, A.; Berg, M.; McNaughton, M.; Bal, G.; Surpateanu, G.; Van der Veken, P.; De Prol, S.; Versees, W.; Steyaert, J.; Haemers, A.; Augustyns, K. N-Arylmethyl substituted iminoribitol derivatives as inhibitors of a purine specific nucleoside hydrolase (2008), Bioorg. Med. Chem., 16, 6752-6763.
[Berg 2009] Berg, M.; Bal, G.; Goeminne, A.; Van der Veken, P.; Versees, W.; Steyaert, J.; Haemers, A.; Augustyns, K. Synthesis of bicyclic N-arylmethyl-substituted iminoribitol derivatives as selective nucleoside hydrolase inhibitors (2009), ChemMedChem, 4, 249-260.
[Vandemeulebroucke 2008] Vandemeulebroucke, A.; De Vos, S.; Van Holsbeke, E.; Steyaert, J.; Versees, W. A flexible loop as a functional element in the catalytic mechanism of nucleoside hydrolase from Trypanosoma vivax (2008), J. Biol. Chem., 283, 22272-22282.
[Liang 2008] Liang, L.; He, X.; Liu, G.; Tan, H. The role of a purine-specific nucleoside hydrolase in spore germination of Bacillus thuringiensis (2008), Microbiology, 154, 1333-1340.
[Berg 2010] Berg, M.; Kohl, L.; Van der Veken, P.; Joossens, J.; Al-Salabi, M.I.; Castagna, V.; Giannese, F.; Cos, P.; Versees, W.; Steyaert, J.; Grellier, P.; Haemers, A.; Degano, M.; Maes, L.; de Koning, H.P.; Augustyns, K. Evaluation of nucleoside hydrolase inhibitors for treatment of African trypanosomiasis (2010), Antimicrob. Agents Chemother., 54, 1900-1908.
[Vandemeulebroucke 2010] Vandemeulebroucke, A.; Minici, C.; Bruno, I.; Muzzolini, L.; Tornaghi, P.; Parkin, D.W.; Versees, W.; Steyaert, J.; Degano, M. Structure and mechanism of the 6-oxopurine nucleosidase from Trypanosoma brucei brucei (2010), Biochemistry, 49, 8999-9010.
[Riegler 2011] Riegler, H.; Geserick, C.; Zrenner, R. Arabidopsis thaliana nucleosidase mutants provide new insights into nucleoside degradation (2011), New Phytol., 191, 349-359.
[Jung 2011] Jung, B.; Hoffmann, C.; Moehlmann, T. Arabidopsis nucleoside hydrolases involved in intracellular and extracellular degradation of purines (2011), Plant J., 65, 703-711.
[Minici 2012] Minici, C.; Cacciapuoti, G.; De Leo, E.; Porcelli, M.; Degano, M. New determinants in the catalytic mechanism of nucleoside hydrolases from the structures of two isozymes from Sulfolobus solfataricus (2012), Biochemistry, 51, 4590-4599.
[Porcelli 2012a] Porcelli, M.; De Leo, E.; Del Vecchio, P.; Fuccio, F.; Cacciapuoti, G. Thermal unfolding of nucleoside hydrolases from the hyperthermophilic archaeon Sulfolobus solfataricus: role of disulfide bonds (2012), Protein Pept. Lett., 19, 369-374.
[Giannese 2013] Giannese, F.; Berg, M.; Van der Veken, P.; Castagna, V.; Tornaghi, P.; Augustyns, K.; Degano, M. Structures of purine nucleosidase from Trypanosoma brucei bound to isozyme-specific trypanocidals and a novel metalorganic inhibitor (2013), Acta Crystallogr. Sect. D, 69, 1553-1566.
[Porcelli 2012b] Porcelli, M.; De Leo, E.; Marabotti, A.; Cacciapuoti, G. Site-directed mutagenesis gives insights into substrate specificity of Sulfolobus solfataricus purine-specific nucleoside hydrolase (2012), Ann. Microbiol., 62, 881-887.
[Chen 2013] Chen, N.; Ge, H.; Xu, J.; Cao, Z.; Wu, R. Loop motion and base release in purine-specific nucleoside hydrolase: a molecular dynamics study (2013), Biochim. Biophys. Acta, 1834, 1117-1124.
[Kopecna 2013] Kopecna, M.; Blaschke, H.; Kopecny, D.; Vigouroux, A.; Koncitikova, R.; Novak, O.; Kotland, O.; Strnad, M.; Morera, S.; von Schwartzenberg, K. Structure and function of nucleoside hydrolases from Physcomitrella patens and maize catalyzing the hydrolysis of purine, pyrimidine, and cytokinin ribosides (2013), Plant Physiol., 163, 1568-1583.
[Ha 2015] Ha, C.; Fatima, A.; Gaurav, A. In silico investigation of flavonoids as potential trypanosomal nucleoside hydrolase inhibitors (2015), Adv. Bioinformatics, 2015, 826047 .
[Mitsukawa 2016] Mitsukawa, Y.; Hibi, M.; Matsutani, N.; Horinouchi, N.; Takahashi, S.; Ogawa, J. A novel nucleoside hydrolase from Lactobacillus buchneri LBK78 catalyzing hydrolysis of 2-O-methylribonucleosides (2016), Biosci. Biotechnol. Biochem., 80, 1568-1576 .
[Chen 2015] Chen, N.; Zhao, Y.; Lu, J.; Wu, R.; Cao, Z. Mechanistic insights into the rate-limiting step in purine-specific nucleoside hydrolase (2015), J. Chem. Theory Comput., 11, 3180-3188 .
[Singh 2017] Singh, R.K.; Steyaert, J.; Versees, W. Structural and biochemical characterization of the nucleoside hydrolase from C. elegans reveals the role of two active site cysteine residues in catalysis (2017), Protein Sci., 26, 985-996 .